Sephs2 (MGI:MGI:108388)
Organism: Mus musculus
Type: Gene Ontology causal activity model

Annotated activities:
- Sephs2 acts causally upstream of or within L-selenocysteine biosynthetic process [mutant phenotype: PMID 17346238]
- Sephs2 acts causally upstream of or within selenium compound metabolic process [mutant phenotype: PMID 17346238]
- Sephs2 has selenide, water dikinase activity [direct assay: PMID 17346238]